Pathway figure: Schematic illustration of possible mechanisms that may underlie H2S‐induced BP lowering
Paper: Emerging role of hydrogen sulfide in hypertension and related cardiovascular diseases. Guoliang Meng, et al. Br J Pharmacol. 2015 Dec;172(23):5501-5511. PMC4667855, F1
Automatic matches of the figure's words to Homo sapiens gene names (unchecked): CTH, SLC2A1, HMOX1, NOS3, ENO4, PRKG1

Caption: Schematic illustration of possible mechanisms that may underlie H2S‐induced BP lowering. H2S lowers BP via vasodilatation by activation of vascular KATP channels and/or inhibiting Ca2+ influx via Ca2+ channels. NO and H2S share cross‐talk regulatory roles in vasorelaxation via the PI3K/Akt‐eNOS‐NO pathway. H2S increase haem oxygenase 1 (HO1), which is the main enzyme for CO generation. H2S inhibits reactive oxygen species (ROS) production through redox‐sensitive signalling pathways.
